MNXR144300: penicillin amidase

Reaction: ethanol (MNXM1108092) + phenyl acetate (MNXM737266) = Ethyl phenylacetate (MNXM125540) + H2O (WATER)
Mass and charge balanced.
Compounds:
- ethanol (MNXM1108092; chebi:16236), C2H6O, charge 0, SMILES CCO
- phenyl acetate (MNXM737266; chebi:8082), C8H8O2, charge 0, SMILES CC(=O)OC1=CC=CC=C1
- Ethyl phenylacetate (MNXM125540; chebi:180411), C10H12O2, charge 0, SMILES CCOC(=O)CC1=CC=CC=C1
- H2O (WATER; mnx:WATER), H2O, charge 0, SMILES [H]O[H]
EC numbers: 3.5.1.11 (penicillin amidase)

The same reaction in each source database:
- SABIO-RK 10072: H2O + Ethyl 2-phenylacetate = Ethanol + 2-Phenyl acetate
